acetoacetate degradation (to acetyl CoA)

Organism: Mus musculus
Source: MouseCyc (gene list; steps from MetaCyc)

Identifier: ACETOACETATE-DEG-PWY
Synonyms: acetoacetic acid degradation (to acetyl CoA)
Pathway class: Degradation/Utilization/Assimilation - Other
Part of: superpathway of Clostridium acetobutylicum solventogenic fermentation; superpathway of Clostridium acetobutylicum acidogenic and solventogenic fermentation
Linked pathways: acetyl-CoA -> TCA cycle I (prokaryotic)
Expected taxonomic range: Bacteria
Key reactions: acetoacetyl-CoA transferase

Reaction steps:
1. acetyl-CoA + acetoacetate => acetate + acetoacetyl-CoA (EC 2.8.3.9; ACETOACETYL-COA-TRANSFER-RXN)
2. acetoacetyl-CoA + coenzyme A <=> 2 acetyl-CoA (EC 2.3.1.16, 2.3.1.9; ACETYL-COA-ACETYLTRANSFER-RXN)

Genes (3): Acat1, Acat2, Oxct1
